Candidate Homo sapiens genes, from OCR of the figure and alias matching: APP, APBB1, CYCS, CASP9, APAF1, APOE, LRP1, PSEN2, SNCA, PSEN1, FAS, BID, FADD, CASP7, ATF6, EIF2AK3, CAPN1, CDK5R1, CDK5, GAPDH, GSK3B, ERN1

Caption: a Illustration for cut-edges and the CTGs in AD pathway from KEGG. b comparison of the resulting CTGs on AD with previous network-based essential gene identification methods, Degree Centrality and Hubs method for AD and ALS
Paper: Disease Pathway Cut for Multi-Target drugs. Sunjoo Bang, et al. BMC Bioinformatics. 2019;20:74. PMC6483058, F5
Pathway figure: Illustration for cut-edges and the CTGs in AD pathway from KEGG
